MNXR113426: phenylacetaldehyde oxime monooxygenase

Reaction: (E)-phenylacetaldehyde oxime = (Z)-phenylacetaldehyde oxime
Mass and charge balanced.
Compounds:
- (E)-phenylacetaldehyde oxime (MNXM1108058; chebi:47793), C8H9NO, charge 0, SMILES O/N=C/CC1=CC=CC=C1
- (Z)-phenylacetaldehyde oxime (MNXM1108059; chebi:50723), C8H9NO, charge 0, SMILES O/N=C\CC1=CC=CC=C1
EC numbers: 1.14.14.44 (phenylacetaldehyde oxime monooxygenase)

The same reaction in each source database:
- KEGG R10041: (E)-Phenylacetaldoxime <=> (Z)-Phenylacetaldehyde oxime
- MetaCyc RXN-12065: (E)-phenylacetaldehyde oxime => (Z)-phenylacetaldehyde oxime
- Rhea 52160: (E)-phenylacetaldehyde oxime = (Z)-phenylacetaldehyde oxime
- ModelSEED rxn39977: (E)-Phenylacetaldoxime = (Z)-Phenylacetaldehyde oxime
